Glycine, serine, alanine, and threonine metabolism in an organism that the file does not name
Subsystem of Published model iMA945, a genome-scale metabolic model of an organism that the file does not name. It holds 2 reactions.
The model file names no subsystems; reactions are grouped by the subsystem or pathway that their identifiers have in BiGG, VMH, KEGG or MetaCyc, so a group may be only a fragment of its pathway.

1. L-allo-Threonine Aldolase
   athr-L => acald + gly  (cytoplasm)

2. Threonine aldolase
   thr-L => acald + gly  (cytoplasm)